recql5 (ZFIN:ZDB-GENE-071214-1)
Organism: Danio rerio
Type: Gene Ontology causal activity model

Annotated activities:
- recql5 acts causally upstream of or within negative regulation of mitotic recombination [PMID 17483412]